WT transcriptome data overlaid on selected metabolic pathways
The global, ppGpp-mediated stringent response to amino acid starvation in Escherichia coli. Matthew F. Traxler, et al. Mol Microbiol. ;68(5):1128-1148. PMC3719176, F3

WT transcriptome data overlaid on selected metabolic pathways. Genes up regulated >2-fold are shown in red, while genes down regulated >2-fold are shown in green. Genes whose expression did not change >2-fold are shown in black. Where multiple gene products are required for a single conversion, the corresponding arrow is colored according to the average expression value of the corresponding genes. Amino acids are in blue font. Background colors are intended to delineate various pathways as follows: glycolysis: green (upper center), pentose phosphate pathway: dark blue (upper left), TCA cycle: yellow (lower right), threonine biosynthesis: light orange (middle left), branched chain amino acid biosynthesis: purple (lower left), serine metabolism: dark orange (middle right), acetate metabolism: light blue (middle right), glutamate biosynthesis: red (lower center), arginine degradation: light green (bottom right).
